DMAC2L: pathway-derived functional interactions
Reactome functional interaction network. Organism: Homo sapiens.

- DMAC2L is functionally linked, without direction, to [same complex] ATP5F1A, ATP5F1B, ATP5F1C, ATP5F1D, ATP5F1E, ATP5MC1, ATP5MC2, ATP5MC3, ATP5ME, ATP5MF, ATP5MG, ATP5MJ, ATP5MK, ATP5PB, ATP5PD, ATP5PF, ATP5PO, MT-ATP6, MT-ATP8.